Lrfn5 (MGI:MGI:2144814)
Organism: Mus musculus
Type: Gene Ontology causal activity model

Other statements:
- Lrfn5 (located in cell surface) [direct assay: PMID 16828986]